uncharacterized protein
KEGG ortholog K06893

Functional classification
* KEGG Orthology (KO) > Not Included in Pathway or Brite > Poorly characterized > Function unknown

Genes in model organisms
* Bacillus subtilis subsp. subtilis 168: yesE
* Mycobacterium tuberculosis H37Rv: Rv0034, Rv0141c
* Pseudomonas aeruginosa PAO1: PA1817, PA3332

Cross-references
* COG: COG3631
